Organism: Mycobacteroides abscessus (strain ATCC 19977 / DSM 44196 / CCUG 20993 / CIP 104536 / JCM 13569 / NCTC 13031 / TMC 1543 / L948) (Mycobacterium abscessus)

Member: Glucose-1-phosphate adenylyltransferase, gene glgC (MAB_1352), UniProt B1MLL3, EC 2.7.7.27
  alpha-D-glucose 1-phosphate + ATP + H(+) = ADP-alpha-D-glucose + diphosphate [RHEA:12120]
  Evidence for the pathway: curator inference

Pathway: capsule polysaccharide biosynthesis (capsule biogenesis) in Mycobacteroides abscessus (strain ATCC 19977 / DSM 44196 / CCUG 20993 / CIP 104536 / JCM 13569 / NCTC 13031 / TMC 1543 / L948) (Mycobacterium abscessus).
